HSBP1 (heat shock factor binding protein 1)
Signalling relations curated in SPIKE. Organism: Homo sapiens.

Downstream: HSBP1 inhibits (-) HSF1 by physical interaction [Morimoto 1998, PMID 9869631] [Satyal 1998, PMID 9649501]
Interacts with: ATG13 (IP) [PMID 20562859]; HSF1 (IP) [PMID 16189514]; RB1CC1 (IP) [PMID 20562859]; WASHC3 (Y2H) [PMID 16189514]